L-Ornithine + Citrate + ATP <=> N-Citrylornithine + Diphosphate + AMP
KEGG reaction R13585

Equation:
L-Ornithine + Citrate + ATP <=> N-Citrylornithine + Diphosphate + AMP
